Protein complexes predicted from mass spectrometry experiments, hu.MAP 3.0, confidence level 1 of 6 (1 is the highest)
Organism: Homo sapiens
Each line gives the genes, then the name.

KCTD1, SHKBP1, ASPSCR1, KCTD3 -> Complex 04800.1
PABPN1L, BTG1, BTG2, CNOT7 -> Complex 04801.1
DNAJC19, PAM16, DNAJC15 -> Complex 04802.1
TSPAN17, TM2D1 -> Complex 04803.1
GPLD1, AVL9, TAFA4, TM7SF3, NRXN3 -> Complex 04804.1
ZHX1-C8orf76, UBE2Z -> Complex 04805.1
SEC24B, C8G -> Complex 04806.1
IRF2, CTSS -> Complex 04807.1
PEX7, PEX13 -> Complex 04808.1
CRTC3, WNK1 -> Complex 04809.1
HBQ1, FASN, PTGR2 -> Complex 04810.1
POC1B, NUDC -> Complex 04811.1
CNEP1R1, CDCA3 -> Complex 04812.1
SCGN, NRIP1, SNAP25, CTF1, CROCC, TRIM46, ZC3H12C -> Complex 04813.1
ARPC1B, ARPC2, ARPC3, ARPC5, MSC, ARPC4, ACTR3, ACTR2, CHURC1, ARPC1A, ACTR3B -> Complex 04814.1
POGLUT3, NUDT9 -> Complex 04815.1
SETDB2, SENP7, DAXX -> Complex 04816.1
EXOC3, TRIP11 -> Complex 04817.1
KIF11, SAPCD2, CBY2 -> Complex 04818.1
SV2B, ZNF778 -> Complex 04819.1
COX6C, COX7C -> Complex 04820.1
TSC2, KIF27, TSC1, TBC1D7 -> Complex 04821.1
PI3, PPP2R2B, SERTAD2, IER5L, IER5, ATOSB, PPP2R2C -> Complex 04822.1
FOXC1, INTS1, INTS12, INTS6 -> Complex 04823.1
UQCC4, SLC38A12, CHODL -> Complex 04824.1
EIF4E1B, EIF4G3, EIF4E, EIF4G1, EIF4EBP1, EIF4EBP2 -> Complex 04825.1
CORO1A, SYNPO, CORO1B, CORO1C -> Complex 04826.1
LIMS1, PXN, ILK, RSU1, LIMS2, PARVG, PARVB -> Complex 04827.1
RBM11, SLC4A1AP -> Complex 04828.1
DOC2B, RPH3A -> Complex 04829.1
ELP6, ELP5, ELP4 -> Complex 04830.1
STK10, C8orf76, ZIM2 -> Complex 04831.1
HS6ST1, LRFN3 -> Complex 04832.1
CFAP54, SRMS -> Complex 04833.1
CSNK1A1, LONRF2, SNX22, SNX24 -> Complex 04834.1
PCSK6, FOXRED2 -> Complex 04835.1
HSPB1, HSPB2 -> Complex 04836.1
LRRC73, DAZAP1 -> Complex 04837.1
CCL18, SHQ1 -> Complex 04838.1
MFAP1, PRPF38A -> Complex 04839.1
